MNXR195963: dTDP-D-olivose:premithramycinone D-olivosyltransferase

Reaction: Premithramycinone (MNXM1370633) + dTDP-D-olivose (MNXM2670) = Premithramycin A1 (MNXM1370635) + dTDP (MNXM152) + 3 H(+) (MNXM1)
Mass and charge balanced.
Compounds:
- Premithramycinone (MNXM1370633; chebi:32051), C21H18O9, charge 0, SMILES CO[C@@H]1C(O)=C(C(C)=O)C(=O)[C@@]2(O)C(=O)C3=C(O)C4=C(O)C=C(O)C=C4C=C3C[C@@H]12
- dTDP-D-olivose (MNXM2670; chebi:29729), C16H26N2O14P2, charge 0, SMILES CC1=CN([C@H]2C[C@H](O)[C@@H](COP(=O)(O)OP(=O)(O)O[C@@H]3C[C@@H](O)[C@H](O)[C@@H](C)O3)O2)C(=O)NC1=O
- Premithramycin A1 (MNXM1370635; chebi:32046), C27H28O12, charge 0, SMILES CO[C@@H]1C(O)=C(C(C)=O)C(=O)[C@@]2(O[C@H]3C[C@@H](O)[C@H](O)[C@@H](C)O3)C(=O)C3=C(O)C4=C(O)C=C(O)C=C4C=C3C[C@@H]12
- dTDP (MNXM152; chebi:58369), C10H13N2O11P2, charge -3, SMILES CC1=CN([C@H]2C[C@H](O)[C@@H](COP(=O)([O-])OP(=O)([O-])[O-])O2)C(=O)NC1=O
- H(+) (MNXM1; mnx:PROTON), H, charge 1, SMILES [H+]
EC numbers: 2.4.1; 2.4.1.-

The same reaction in each source database:
- KEGG R06716 (dTDP-D-olivose:premithramycinone D-olivosyltransferase): Premithramycinone + dTDP-D-olivose <=> Premithramycin A1 + dTDP
- MetaCyc RXN-13375: premithracinone + dTDP-alpha-D-olivose => premithramycin A1 + dTDP + H+
